TCR signaling

Organism: Homo sapiens
Source: Reactome R-HSA-202403; GO: T cell receptor signaling pathway (GO:0050852)

Part of: Adaptive Immune System
Child pathways:
- Phosphorylation of CD3 and TCR zeta chains
- Translocation of ZAP-70 to Immunological synapse
- Downstream TCR signaling
- Generation of second messenger molecules

The TCR is a multisubunit complex that consists of clonotypic alpha/beta chains noncovalently associated with the invariant CD3 delta/epsilon/gamma and TCR zeta chains. T cell activation by antigen presenting cells (APCs) results in the activation of protein tyrosine kinases (PTKs) that associate with CD3 and TCR zeta subunits and the co-receptor CD4. Members of the Src kinases (Lck), Syk kinases (ZAP-70), Tec (Itk) and Csk families of nonreceptor PTKs play a crucial role in T cell activation. Activation of PTKs following TCR engagement results in the recruitment and tyrosine phosphorylation of enzymes such as phospholipase C gamma1 and Vav as well as critical adaptor proteins such as LAT, SLP-76 and Gads. These proximal activation leads to reorganization of the cytoskeleton as well as transcription activation of multiple genes leading to T lymphocyte proliferation, differentiation and/or effector function.
PMID: 9989491, 10375551, 12876557

Participating genes (sub-pathways included) (113): ADRM1, BCL10, BTRC, CARD11, CD101, CD247, CD3D, CD3E, CD3G, CD4, CDC34, CHUK, CSK, CUL1, ENAH, EVL, FBXW11, FYB1, GRAP2, HLA-DPA1, HLA-DPB1, HLA-DQA1, HLA-DQA2, HLA-DQB1, HLA-DQB2, HLA-DRA, HLA-DRB1, HLA-DRB3, HLA-DRB4, HLA-DRB5, IKBKB, IKBKG, INPP5D, ITK, LAT, LCK, LCP2, MALT1, MAP3K7, NCK1, NFKB1, NFKBIA, PAG1, PAK1, PAK2, PAK3, PDPK1, PIK3CA, PIK3CB, PIK3R1, PIK3R2, PLCG1, PLCG2, PRKCQ, PSMA1, PSMA2, PSMA3, PSMA4, PSMA5, PSMA6, PSMA7, PSMB1, PSMB2, PSMB3, PSMB4, PSMB5, PSMB6, PSMB7, PSMC1, PSMC2, PSMC3, PSMC4, PSMC5, PSMC6, PSMD1, PSMD11, PSMD12, PSMD13, PSMD14, PSMD2, PSMD3, PSMD6, PSMD7, PSMD8, PTEN, PTPN22, PTPRC, PTPRJ, RELA, RIPK2, RPS27A, SEM1, SKP1, TAB2, TRAC, TRAF6, TRAT1, TRAV19, TRAV29DV5, TRAV8-4, TRBC1, TRBV12-3, TRBV7-9, UBA52, UBB, UBC, UBE2D1, UBE2D2, UBE2N, UBE2V1, VASP, WAS, ZAP70